Pathways of androgen action in the Sertoli cell
Importance of the Androgen Receptor Signaling in Gene Transactivation and Transrepression for Pubertal Maturation of the Testis. Nadia Y. Edelsztein, et al. Cells. 2019 Aug;8(8):861. PMC6721648, F2

Pathways of androgen action in the Sertoli cell. The classical and non-classical pathways of androgen action co-exist in the Sertoli cell. In the cytoplasm the androgen receptor (AR) is bound to heat-shock proteins (HSP). When androgens bind to the AR it causes a conformational change that releases the AR as monomers. In the Sertoli cell, ligand-bound AR monomers can either migrate to the inner side of the cell membrane and interact with Src, thus activating the non-classical/non-genomic pathway of androgen action; or they can translocate to the nucleus and form homodimers that can interact with androgen response elements (ARE) or with other transcription factors (TF), thus activating the classical/genomic pathway of androgen action. Src: Steroid receptor coactivator, EGFR: Epidermal growth factor receptor, MEK: Mitogen-activated protein kinase, ERK: Extracellular signal-regulated kinase, CREB: cAMP response element binding protein. Based on refs. [,,,,].

Candidate Homo sapiens genes, from OCR of the figure and alias matching: EGFR, SRC, AR, TF
